MNXR132959: long-chain-acyl-CoA dehydrogenase

Reaction: eicosanoyl-CoA (MNXM1103962) + Ferricenium hexafluorophosphate (MNXM162427) = Ferrocenium hexafluorophosphate (MNXM162428) + (2E)-eicosenoyl-CoA (MNXM163905)
Not balanced or not checked.
Compounds:
- eicosanoyl-CoA (MNXM1103962; chebi:57380), C41H70N7O17P3S, charge -4, SMILES CCCCCCCCCCCCCCCCCCCC(=O)SCCNC(=O)CCNC(=O)[C@H](O)C(C)(C)COP(=O)([O-])OP(=O)([O-])OC[C@H]1O[C@@H](N2C=NC3=C2N=CN=C3N)[C@H](O)[C@@H]1OP(=O)([O-])[O-]
- Ferricenium hexafluorophosphate (MNXM162427; sabiorkM:20753), C10H10Fe, charge 1, SMILES C1=C[CH-]C=C1.C1=C[CH-]C=C1.[Fe+3]
- Ferrocenium hexafluorophosphate (MNXM162428; sabiorkM:20754)
- (2E)-eicosenoyl-CoA (MNXM163905; chebi:74691), C41H68N7O17P3S, charge -4, SMILES CCCCCCCCCCCCCCCCC/C=C/C(=O)SCCNC(=O)CCNC(=O)[C@H](O)C(C)(C)COP(=O)([O-])OP(=O)([O-])OC[C@H]1O[C@@H](N2C=NC3=C2N=CN=C3N)[C@H](O)[C@@H]1OP(=O)([O-])[O-]
EC numbers: 1.3.8.8 (long-chain-acyl-CoA dehydrogenase)

The same reaction in each source database:
- SABIO-RK 6804: Eicosanoyl-CoA + Ferricenium hexafluorophosphate = Ferrocenium hexafluorophosphate + trans-Eicos-2-enoyl-CoA
